Relations of Homo sapiens HSPD1P1 in Comparative Toxicogenomics Database, through Pathway Commons

HSPD1P1 is affected by aristolochic acid A [PMID 33212167].